Reaction: H+ + NADPH + O2 + o-Cresol <-> H2O + NADP+ + 2,3-Dihydroxytoluene (SABIO-RK)